Candidate Homo sapiens genes, from OCR of the figure and alias matching: TP53, TP63, TP73, CDKN1A, TCEAL1, NSG1, H3P16, DDB2

Caption: NER-related protein DDB2 in mediating DDR. On UV-induced DNA damage, the p53-mediated signaling pathway is activated. The NER protein DDB2 contributes to cell survival by the proteasome targeting of p53 and p21 in conditions of low UV-dose-induced DNA damage. When the DNA is severely damaged (high UV doses), DDB2 only affects p21 degradation, thereby allowing p53 accumulation and the transcription of p53 apoptotic targets, thus promoting apoptosis. (To see this illustration in color, the reader is referred to the web version of this article at www.liebertpub.com/ars.)
Paper: New Insights into the Link Between DNA Damage and Apoptosis. Daniela De Zio, et al. Antioxid Redox Signal. 2013 Aug 20;19(6):559-571. PMC3717195, F6
Pathway figure: NER-related protein DDB2 in mediating DDR
